atractylon
Rattus norvegicus, Comparative Toxicogenomics Database, MeSH C046196

Interactions in context:
- atractylon inhibits the reaction [p-Methoxy-N-methylphenethylamine results in increased activity of LCK protein] (PMID 27553716)

Effects on cell and tissue processes:
- atractylon inhibits the reaction [p-Methoxy-N-methylphenethylamine affects cellular calcium ion homeostasis], in Peritoneal Cavity, Mast Cells (PMID 27553716)
- atractylon inhibits the reaction [p-Methoxy-N-methylphenethylamine results in increased histamine secretion by mast cell], in Peritoneal Cavity, Mast Cells (PMID 27553716)
- atractylon inhibits the reaction [p-Methoxy-N-methylphenethylamine results in increased mast cell degranulation], in Peritoneal Cavity, Mast Cells (PMID 27553716)
